# The Lokiarchaeum-specific 4 TMS Membrane Protein (L4MP) Family (TC 9.B.336)

Transporter Classification Database family. Class 9: Incompletely Characterized Transport Systems; subclass 9.B: Putative transport proteins.

The Lokiarchaeum-specific 4 TMS Membrane Protein (L4MP) Family

L4MP family members are usually of about 140 - 160 aas in length and have 4 TMSs (or sometimes 5 with an extra moderately hydrophobic N-terminal TMS). They are found mostly in Lokiarchaeota, Helarchaeota and Bathyarchaeota. These proteins may have these 4 TMSs in a 1 + 3 TMS arrangement, or this unit can be duplicated with a 1 + 3 + 1 + 3 TMS arrangement (see 9.B.336.1.5).